Organism: Homo sapiens

Regulation collected from pathway and interaction resources:
- CSNK2A1 (Casein kinase II subunit alpha) acts on [this gene product] [HPRD, PhosphoSite, iPTMnet, phosphoELM; PMID 9058200]
- YY1 (Transcriptional repressor protein YY1) represses transcription of [this gene product] [TRRUST, DoRothEA confidence D; PMID 1330541]
- Phosphorylation at Ser22 by CSNK2A1 [PhosphoSite]
- Phosphorylation at Ser428 by CSNK2A1 [HPRD, PhosphoSite, phosphoELM]
- Binding partners, no direction known: MTNR1A [HPRD, SPIKE; PMID 17215244, 17145710]; MTNR1B [HPRD, SPIKE; PMID 17215244, 17145710]

Intercellular roles and location: ecm, extracellular, intracellular, plasma membrane

Target: PDIA6
Identifier: Q15084
Protein name: Protein disulfide-isomerase A6